SBA-15
Homo sapiens, Comparative Toxicogenomics Database, MeSH C509969

SBA-15 results in increased expression of protein:
- ICAM1, VCAM1 (PMID 33764655)

SBA-15 analog affects the expression of protein:
- ICAM1 (PMID 33764655)

SBA-15 analog results in increased expression of protein:
- VCAM1 (PMID 33764655)

Effects on cell and tissue processes:
- SBA-15 analog results in decreased cellular metabolic process, in Human Umbilical Vein Endothelial Cells (PMID 33764655)
- SBA-15 results in decreased cellular metabolic process, in Human Umbilical Vein Endothelial Cells (PMID 33764655)
- SBA-15 affects nitric oxide metabolic process, in Human Umbilical Vein Endothelial Cells (PMID 33764655)
- [SBA-15 affects nitric oxide metabolic process] which results in increased abundance of Nitric Oxide, in Human Umbilical Vein Endothelial Cells (PMID 33764655)
- SBA-15 analog affects nitric oxide metabolic process, in Human Umbilical Vein Endothelial Cells (PMID 33764655)
- [SBA-15 analog affects nitric oxide metabolic process] which results in increased abundance of Nitric Oxide, in Human Umbilical Vein Endothelial Cells (PMID 33764655)
- SBA-15 affects reactive oxygen species metabolic process, in Human Umbilical Vein Endothelial Cells (PMID 33764655)
- [SBA-15 affects reactive oxygen species metabolic process] which results in increased abundance of Reactive Oxygen Species, in Human Umbilical Vein Endothelial Cells (PMID 33764655)
- SBA-15 analog affects reactive oxygen species metabolic process, in Human Umbilical Vein Endothelial Cells (PMID 33764655)
- [SBA-15 analog affects reactive oxygen species metabolic process] which results in increased abundance of Reactive Oxygen Species, in Human Umbilical Vein Endothelial Cells (PMID 33764655)
